# TFEB
Organism: Homo sapiens
Identifier: P19484
Protein name: Transcription factor EB

Regulation collected from pathway and interaction resources:
1. MTOR (Serine/threonine-protein kinase mTOR) inhibits TFEB [HINT, PhosphoSite, REACH, RLIMS-P, SIGNOR, Sparser, iPTMnet; PMID 36697823, 22576015, 22692423, 24081491, 24448649, 26813791, 28055300, 29507340, 29945972, 22343943, 24370995, 26076903, 26115100, 26581862, 27195074, 27268034, 27935061, 28187461, 28552616, 28656016, 29077002, 29209172, 29457983, 30092616, 30120233, 30894069, 31987928, 32208437, 32475059, 32622269, 32662822, 33176151, 33252196, 33674554, 33679452, 34336103, 34769510, 35020443, 35082964]
2. MAPK1 (Mitogen-activated protein kinase 1) inhibits TFEB [REACH, SIGNOR, Sparser, iPTMnet; PMID 21617040, 22713242, 25480292, 26076903, 26727521, 27299292, 27621362, 29782848, 30092616, 30217567, 30894069, 31987928, 32377395, 33053934, 33981707, 34204710, 34905649]
3. MAP4K3 (Mitogen-activated protein kinase kinase kinase kinase 3) inhibits TFEB [PhosphoSite, REACH, RLIMS-P, SIGNOR, Sparser; PMID 29507340, 30092616, 31640697, 32662822, 33751445, 33981707]
4. CDK6 (Cyclin-dependent kinase 6) activates TFEB [PhosphoSite, SIGNOR; PMID 21804531, 26240184, 32662822, 33753903]
5. CDK4 (Cyclin-dependent kinase 4) activates TFEB [PhosphoSite, REACH, SIGNOR; PMID 29689560, 33252196, 32662822]
6. PRKCB (Protein kinase C beta type) activates TFEB [REACH, SIGNOR, Sparser, iPTMnet; PMID 23599343, 31987928, 34905649]
7. AKT1S1+DEPTOR+MLST8+MTOR+RPTOR complex inhibits TFEB [SIGNOR; PMID 22343943, 22692423]
8. ABL1 (Tyrosine-protein kinase ABL1) inhibits TFEB [SIGNOR; PMID 33163944]
9. MYC (Myc proto-oncogene protein) inhibits TFEB [SPIKE; PMID 17093053]
10. PPP2CA (Serine/threonine-protein phosphatase 2A catalytic subunit alpha isoform) activates TFEB [SIGNOR; PMID 29945972]
11. PPP3CB (Serine/threonine-protein phosphatase 2B catalytic subunit beta isoform) activates TFEB [SIGNOR; PMID 26000950]
12. Signalling regulators without a cited paper, each acts on TFEB: AKT1 [PhosphoSite]
13. Signalling regulators without a cited paper, each activates TFEB: CCN1, PPP3CA [KEGG]; PPP3CA+PPP3R1, PPP3CA+PPP3R2, PPP3CB+PPP3R1, PPP3CB+PPP3R2, PPP3CC+PPP3R1, PPP3CC+PPP3R2 [KEGG-MEDICUS]
14. AR (Androgen receptor) regulates transcription of TFEB [HTRIdb; PMID 20610535]
15. hsa-miR-30b-5p targets the mRNA of TFEB [miRTarBase; PMID 32764647]
16. Phosphorylation at Ser3 by MAP4K3 [PhosphoSite, REACH, RLIMS-P, Sparser; PMID 29507340, 30092616, 31640697, 32662822, 33981707]
17. Dephosphorylation at Ser109 by PPP2CA [SIGNOR; PMID 29945972]
18. Dephosphorylation at Ser114 by PPP2CA [SIGNOR; PMID 29945972]
19. Phosphorylation at Ser114 by CDK4 [PhosphoSite]; CDK6 [PhosphoSite]
20. Dephosphorylation at Ser122 by PPP2CA [SIGNOR; PMID 29945972]
21. Phosphorylation at Ser122 by MTOR [PhosphoSite, REACH, RLIMS-P, Sparser; PMID 28055300, 28656016, 31987928, 32662822, 33252196, 35082964]
22. Dephosphorylation at Ser142 by PPP3CB [SIGNOR; PMID 26000950]
23. Phosphorylation at Ser142 by MAPK1 [REACH, SIGNOR, Sparser; PMID 21617040, 22713242, 25480292, 26076903, 26727521, 27299292, 27621362, 29782848, 30092616, 30217567, 30894069, 31987928, 32377395, 33053934, 33981707, 34204710, 34905649]; DEPTOR [REACH, RLIMS-P, SIGNOR, Sparser; PMID 22343943, 26076903, 26115100, 29457983, 30120233, 30894069, 31987928, 32662822, 33176151, 33252196, 33674554, 33679452, 34336103, 34769510, 35082964]; MLST8 [REACH, RLIMS-P, SIGNOR, Sparser; PMID 22343943, 26076903, 26115100, 29457983, 30120233, 30894069, 31987928, 32662822, 33176151, 33252196, 33674554, 33679452, 34336103, 34769510, 35082964]; RPTOR [REACH, RLIMS-P, SIGNOR, Sparser; PMID 22343943, 26076903, 26115100, 29457983, 30120233, 30894069, 31987928, 32662822, 33176151, 33252196, 33674554, 33679452, 34336103, 34769510, 35082964]; AKT1S1 [REACH, RLIMS-P, SIGNOR, Sparser; PMID 22343943, 26076903, 26115100, 29457983, 30120233, 30894069, 31987928, 32662822, 33176151, 33252196, 33674554, 33679452, 34336103, 34769510, 35082964]; MTOR [REACH, RLIMS-P, SIGNOR, Sparser; PMID 22343943, 26076903, 26115100, 29457983, 30120233, 30894069, 31987928, 32662822, 33176151, 33252196, 33674554, 33679452, 34336103, 34769510, 35082964]; PPP3CB [SIGNOR; PMID 26000950]; CDK4 [PhosphoSite, REACH; PMID 33252196]; CDK6 [PhosphoSite]
24. Dephosphorylation at Ser211 by PPP3CB [SIGNOR; PMID 26000950]; PPP2CA [SIGNOR; PMID 29945972]
25. Phosphorylation at Ser211 by MTOR [PhosphoSite, REACH, SIGNOR, Sparser; PMID 22692423, 24370995, 26115100, 26581862, 27195074, 27268034, 27935061, 28187461, 28552616, 29077002, 29209172, 29457983, 30092616, 30894069, 31987928, 32208437, 32475059, 32622269, 32662822, 33176151, 33252196, 33674554, 34336103, 34769510, 35020443, 35082964]; PPP3CB [SIGNOR; PMID 26000950]; DEPTOR [SIGNOR; PMID 22692423]; MLST8 [SIGNOR; PMID 22692423]; RPTOR [SIGNOR; PMID 22692423]; AKT1S1 [SIGNOR; PMID 22692423]
26. Phosphorylation at Thr331 by CDK4 [PhosphoSite]; CDK6 [PhosphoSite]
27. Phosphorylation at Ser466 by PRKCB [SIGNOR, Sparser; PMID 23599343, 34905649]
28. Phosphorylation at Ser467 by PRKCB [REACH, SIGNOR, Sparser; PMID 23599343, 31987928]; CDK4 [PhosphoSite]; CDK6 [PhosphoSite]; AKT1 [PhosphoSite]
29. Binding partners, no direction known: MITF [HINT, HPRD, SPIKE; PMID 15507434, 33961781, 9806910, 16189514]; TFE3 [HINT, HPRD; PMID 26496610, 33961781, 9806910]; TFEB [BioGRID, HINT; PMID 31750630, 36749723]; TFEC [HPRD, SPIKE; PMID 9806910, 16189514]; YWHAE [HINT, IntAct; PMID 33961781, 35271311, 36931259]

Intercellular roles and location: intracellular
SIGNOR pathways: MTOR Signaling
NetPath pathways: Thymic stromal lymphopoietin (TSLP)